MNXR194435: reaction in the MetaNetX namespace

Reaction: hexyl butanoate (MNXM100173) + CoA (MNXM727276) = butanoyl-CoA (MNXM1104300) + hexan-1-ol (MNXM18358)
Mass and charge balanced.

The same reaction in each source database:
- Rhea 65444: hexan-1-ol + butanoyl-CoA = hexyl butanoate + CoA
